C1c-C1c:*-*:C1a+C5a+C6a-C1a+C5a+C6a
KEGG reaction class RC00780 (atom-type changes at the reaction centre, the different atoms and the matched atoms)

[Substrate-product pairs]
- (S)-Methylmalonyl-CoA / (R)-Methylmalonyl-CoA

[Reactions]
- (R)-Methylmalonyl-CoA <=> (S)-Methylmalonyl-CoA (R02765)

[Pathways]
- Valine, leucine and isoleucine degradation (rn00280)
- Glyoxylate and dicarboxylate metabolism (rn00630)
- Propanoate metabolism (rn00640)
- Carbon fixation pathways in prokaryotes (rn00720)
- Metabolic pathways (rn01100)
- Microbial metabolism in diverse environments (rn01120)
- Carbon metabolism (rn01200)

[Orthologs]
- methylmalonyl-CoA/ethylmalonyl-CoA epimerase [EC:5.1.99.1] (K05606)
